RHEA:64940: dGDP + H2O = dGMP + phosphate + H(+)

Left side:
- dGDP [dGDP(3−)]: CHEBI:58595; formula C10H12N5O10P2, charge -3; SMILES Nc1nc2c(ncn2[C@H]2C[C@H](O)[C@@H](COP(=O)([O-])OP(=O)([O-])[O-])O2)c(=O)[nH]1
- H2O [water]: CHEBI:15377; formula H2O, charge 0; SMILES O
Right side:
- dGMP [2'-deoxyguanosine 5'-monophosphate(2−)]: CHEBI:57673; formula C10H12N5O7P, charge -2; SMILES Nc1nc2c(ncn2[C@H]2C[C@H](O)[C@@H](COP(=O)([O-])[O-])O2)c(=O)[nH]1
- phosphate [hydrogenphosphate]: CHEBI:43474; formula HO4P, charge -2; SMILES O=P([O-])([O-])O
- H(+) [hydron]: CHEBI:15378; formula H, charge 1; SMILES [H+]
Reaction SMILES (left to right): N/C1=N/C2=C(N=CN2[C@H]2C[C@H](O)[C@@H](COP(=O)([O-])OP(=O)([O-])[O-])O2)C(=O)N1.[H]O[H]>>NC1=NC2=C(N=CN2[C@H]2C[C@H](O)[C@@H](COP(=O)([O-])[O-])O2)C(=O)N1.O=P([O-])([O-])O.[H+]
Status: approved, chemically balanced.
Cross-references: MetaCyc RXN-14218
Comment: RHEA:64940 part of RHEA:64932
Specific form of: a 2'-deoxyribonucleoside 5'-diphosphate + H2O = a 2'-deoxyribonucleoside 5'-phosphate + phosphate + H(+) (RHEA:64920)

Enzymes curated in Swiss-Prot (5 proteins, 5 organisms):
- Homo sapiens (Human): NUDT5, ADP-sugar pyrophosphatase (Q9UKK9; physiological direction left-to-right; experimental; PMID:12717453, PMID:19699693)
- Staphylococcus aureus (strain NCTC 8325 / PS 47): SAOUHSC_02004, Nucleoside triphosphate/diphosphate phosphatase (Q2G2M8; experimental; PMID:27422825)
- Mus musculus (Mouse): Nudt5, ADP-sugar pyrophosphatase (Q9JKX6; physiological direction left-to-right; by similarity)
- Pongo abelii (Sumatran orangutan) (Pongo pygmaeus abelii): NUDT5, ADP-sugar pyrophosphatase (Q5RCY2; physiological direction left-to-right; by similarity)
- Rattus norvegicus (Rat): Nudt5, ADP-sugar pyrophosphatase (Q6AY63; physiological direction left-to-right; by similarity)

Literature: PMID:15576788
